EC 1.14.99.54: lytic cellulose monooxygenase (C1-hydroxylating) (BRENDA) (part 2 of 3)
Reaction: [(1->4)-beta-D-glucosyl]n+m + reduced acceptor + O2 = [(1->4)-beta-D-glucosyl]m-1-(1->4)-D-glucono-1,5-lactone + [(1->4)-beta-D-glucosyl]n + acceptor + H2O

Protein in Thermoascus aurantiacus: LPMO9A (G3XAP7) [Book 2014, Kim 2014]; LPMO9A (G3XAP7) (cf. EC 3.2.1.4) [Hedegard 2017a]; studied in [Moellers 2017, Hu 2018]
Substrates and products in Thermoascus aurantiacus: cellulose + ascorbate + O2 -> ? + dehydroascorbate + H2O [Kim 2014]; quantum mechanical calculations predict that oxygen binds end-on to copper, and that a copperoxyl-mediated, oxygen-rebound mechanism is energetically preferred. The N-terminal histidine methylation has only a minor effect on the LPMO active site structure or reactivity for the examined steps [Kim 2014]; phosphoric acid swollen cellulose + ascorbic acid + O2 -> ? + dehydroascorbic acid + H2O [Moellers 2017]; Kraft pulp + gallate + O2 -> ? + H2O [Hu 2018]
Metals and ions in Thermoascus aurantiacus: Cu2+ (the active catalyst is Cu(II)-oxyl) [Kim 2014]
Activators (+) in Thermoascus aurantiacus: Chlorophyllin (activity of LPMO enzymes is increased in presence of a light-driven system where photopigments such as chlorophyllin combined with a reductant donate high redox potential electrons to the LPMO. The addition of superoxide dismutase or catalase to remove reactive oxygen species does not attenuate the capacity of the light-driven LPMO system to oxidize PASC, as measured by formation of oxidized oligosaccharides) [Moellers 2017]
Source tissue in Thermoascus aurantiacus: commercial preparation [Moellers 2017, Hu 2018]
Crystal structure in Thermoascus aurantiacus: comparative analysis of sequences, solved structures, and homology models from AA9 and AA10 LPMO families.The two LPMO families are highly conserved, structurally they have minimal sequence similarity outside the active site residues [Book 2014]; hybrid quantum mechanics and molecular mechanics investigation of the first steps of the LPMO mechanism, which is reduction of CuII to CuI and the formation of a CuII-superoxide complex. In the complex, the superoxide can bind either in an equatorial or an axial position. The equatorial isomer of the superoxide complex is over 60 kJ/mol more stable than the axial isomer because it is stabilized by interactions with a second-coordination-sphere glutamine residue [Hedegard 2017a]
Application in Thermoascus aurantiacus: degradation (the intrinsic physicochemical characteristics of Kraft pulp fibers (e.g. cellulose accessibility/degree of polymerization/crystallinity/charge) are positively enhanced by the synergistic cooperation of endoglucanase, LPMO and xylanase. LPMO addition results in the oxidative cleavage of the pulps, increasing the negative charge on the cellulose fibers, although gross fiber properties (fiber length, width and morphology) are relatively unchanged. This improves cellulose nanofibrilliation while stabilizing the nanofibril suspension, without sacrificing nanocellulose thermostability) [Hu 2018]
Names used in Thermoascus aurantiacus: AA9 (CAZY auxilliary activity family 9) [Book 2014]; Gh61 isozyme a [Book 2014, Kim 2014]; LPMO9A [Moellers 2017]; AA9 [Hu 2018]

Protein in Panus similis: LPMO9A (A0A0S2GKZ1) [Frandsen 2017b, Hedegard 2017b, Simmons 2017]; LPMO9A (A0A0S2GKZ1) (cf. EC 3.2.1.14) [Tandrup 2020]
Substrates and products in Panus similis: enzyme cleaves cellulose, xyloglucan, reaction of lytic xyloglucan monooxogenase, mixed-linkage glucan and glucomannan. Oligosaccharides are cleaved using a C4-oxidizing mechanism, reaction of EC 1.14.99.56, whereas polysaccharides are cleaved with both C1- and C4-oxidizing mechanisms in varying proportions, reactions of EC 1.14.99.54 and EC 1.14.99.56 [Simmons 2017]; cellohexaose + acceptor + O2 -> cellobiose + D-glucose + reduced acceptor + H2O [Tandrup 2020]; cellotetraose + acceptor + O2 -> cellobiose + reduced acceptor + H2O [Tandrup 2020]; cellotriose + acceptor + O2 -> cellobiose + D-glucose + reduced acceptor + H2O [Tandrup 2020]
Metals and ions in Panus similis: Cu2+ (the calculated dissociation energies suggest that the reactive intermediate is either a Cu(II)-oxyl, a Cu(III)-oxyl, or a Cu(III)-hydroxide, indicating that O-O bond breaking occurs before the C-H activation step) [Hedegard 2017b]
Thermal stability in Panus similis: 69.1 °C (thermal unfolding transition value, apo-enzyme) [Tandrup 2020]; 71.8 °C (thermal unfolding transition value, holo-enzyme) [Tandrup 2020]; 72.4 °C (thermal unfolding transition value, holo-enzyme, presence of 10 mM cellotriose) [Tandrup 2020]; 76 °C (thermal unfolding transition value, holo-enzyme, presence of 10 mM cellohexaose or 1 M xylopentaose) [Tandrup 2020]
Crystal structure in Panus similis: structure determined at pH 3.5, shows significant disorder of the active site in the absence of substrate ligand [Frandsen 2017b]; structure of AA9A bound to cellulosic and non-cellulosic oligosaccharides [Simmons 2017]; structure in complex with cellotetraose [Tandrup 2020]
Names used in Panus similis: AA9A (CAZY auxilliary activity family 9) [Frandsen 2017b]; AA9A [Simmons 2017]; AA9_A [Tandrup 2020]

Protein in Micromonospora aurantiaca: D9SZQ3 [Forsberg 2018]
Substrates and products in Micromonospora aurantiaca: chitin + ascorbic acid + O2 -> ? + dehydroascorbate + H2O [Forsberg 2018]; phosphoric acid swollen cellulase + ascorbic acid + O2 -> ? + dehydroascorbate + H2O [Forsberg 2018]
Metals and ions in Micromonospora aurantiaca: Cu2+ (the active site in is formed by residues His-37 and His-144 that coordinate the copper atom in a T-shaped geometry) [Forsberg 2018]
Variants in Micromonospora aurantiaca: D140A (mutant shows moderately reduced activity and essentially unchanged oxidative regioselectivity) [Forsberg 2018]; neither truncation of the LPMO10B family 2 carbohydrate-binding module nor mutations altering access to the solvent-exposed axial copper coordination site significantly change the C1:C4 oxidation ratio [Forsberg 2018]; N85F (mutation changes the C1:C4 oxidation ratio from 0.9 (for the wild-type) to 5.9) [Forsberg 2018]; W82Y (mutation changes the C1:C4 oxidation ratio from 0.9 (for the wild-type) to 2.0) [Forsberg 2018]; W82Y/N85F (mutation changes the C1:C4 oxidation ratio from 0.9 (for the wild-type) to 10.9) [Forsberg 2018]; W82Y/N85F/Q141W (mutation changes the C1:C4 oxidation ratio from 0.9 (for the wild-type) to 5.1) [Forsberg 2018]; W82Y/N85F/Y116F (mutation changes the C1:C4 oxidation ratio from 0.9 (for the wild-type) to 14.7) [Forsberg 2018]; W82Y/N85F/Y116F/Q141W (mutation changes the C1:C4 oxidation ratio from 0.9 (for the wild-type) to 5.8) [Forsberg 2018]; Y116F (no changes in the C1:C4 oxidation ratio) [Forsberg 2018]
Crystal structure in Micromonospora aurantiaca: structure of the catalytic domain, residues 37-230, to 1.08 A resolution. The active site in is formed by residues His-37 and His-144 that coordinate the copper atom in a T-shaped geometry [Forsberg 2018]
Names used in Micromonospora aurantiaca: chitin-binding domain 3 protein [Forsberg 2018]; LPMO10B [Forsberg 2018]; Micau_1630 [Forsberg 2018]

Protein in Podospora anserina: LPMO9B (B2AVF1), LPMO9A (B2B629) [Bey 2013]
Substrates and products in Podospora anserina: amorphous cellulose + 2 AH2 + 2 O2 -> cellooligosaccharide-C6-aldehyde-C1-lactone + 2 A + 2 H2O (product: the initially formed lactone at the reducing end of the produced cellooligosaccharides is hydrolyzed spontanously to the aldonic acid. The chain lengths of the cellooligosaccharides ranges from 2 to 5) [Bey 2013]; amorphous cellulose + AH2 + O2 -> cellooligosaccharide-C1-lactone + A + H2O (product: the initially formed lactone at the reducing end of the produced cellooligosaccharides is hydrolyzed spontanously to the aldonic acid. The chain lengths of the cellooligosaccahdides ranges from 2 to 5) [Bey 2013]; amorphous cellulose + AH2 + O2 -> cellooligosaccharide-C1-lactone + A + H2O (product: the initially formed lactone at the reducing end of the produced cellooligosaccharides is hydrolyzed spontanously to the aldonic acid. The chain lengths of the cellooligosaccharides ranges from 2 to 5) [Bey 2013]
Metals and ions in Podospora anserina: Cu2+ [Bey 2013]
Activators (+) in Podospora anserina: cellobiose dehydrogenase [Bey 2013]
Localisation in Podospora anserina: extracellular [Bey 2013]
pH optimum in Podospora anserina: 4.8 (assay at) [Bey 2013]
Temperature optimum in Podospora anserina: 45 °C (assay at) [Bey 2013]
Cloning in Podospora anserina: expressed in Pichia pastoris [Bey 2013]
Purification in Podospora anserina: nickel chelate His-bind resin column chomatography [Bey 2013]
Names used in Podospora anserina: PaGH61A [Bey 2013]; PaGH61B [Bey 2013]; PODANS_2_6530 [Bey 2013]; PODANS_7_3160 [Bey 2013]

Protein in Pestalotiopsis sp. NCi6: mangrove-associated fungus [Patel 2016]
Substrates and products in Pestalotiopsis sp. NCi6: phosphoric acid swollen cellulose + ascorbate + O2 -> C4-dehydro-cellooligosaccharide + dehydroascorbate + 2 H2O (product: The chain lengths of the cellooligosaccharides ranges from 2 to 5) [Patel 2016]; phosphoric acid swollen cellulose + ascorbate + O2 -> C4-dehydro-cellooligosaccharide-C1-lactone + dehydroascorbate + H2O (product: the initially formed lactone at the reducing end of the produced cellooligosaccharides is hydrolyzed spontanously to the aldonic acid. The chain lengths of the cellooligosaccharides ranges from 2 to 5) [Patel 2016]; phosphoric acid swollen cellulose + ascorbate + O2 -> cellooligosaccharide-C1-lactone + dehydroascorbate + H2O (product: the initially formed lactone at the reducing end of the produced cellooligosaccharides is hydrolyzed spontanously to the aldonic acid. The chain lengths of the cellooligosaccharides ranges from 2 to 5) [Patel 2016]
Metals and ions in Pestalotiopsis sp. NCi6: Cu2+ (strictly conserved copper-binding site which consists of two histidines (one at N-terminal position) and one tyrosine) [Patel 2016]
Activators (+) in Pestalotiopsis sp. NCi6: cellobiose dehydrogenase (physiological electron donor) [Patel 2016]
Localisation in Pestalotiopsis sp. NCi6: extracellular [Patel 2016]
pH optimum in Pestalotiopsis sp. NCi6: 5.5 [Patel 2016]
pH range in Pestalotiopsis sp. NCi6: 5-6.5 (no activity below pH 4.5) [Patel 2016]
Thermal stability in Pestalotiopsis sp. NCi6: 30-40 °C (100% activity after 150 min and approximately 80% after 1000 min of incubation) [Patel 2016]; 60 °C (considerably stable) [Patel 2016]; 60 °C (fast degradation) [Patel 2016]
Cloning in Pestalotiopsis sp. NCi6: expressed in Pichia pastoris [Patel 2016]
Names used in Pestalotiopsis sp. NCi6: PsLPMOA [Patel 2016]; PsLPMOB [Patel 2016]

Protein in Thermothielavioides terrestris: gh61e (D0VWZ9) [Book 2014, Moellers 2017, Gusakov 2017]
Substrates and products in Thermothielavioides terrestris: phosphoric acid swollen cellulose + ascorbic acid + O2 -> ? + dehydroascorbic acid + H2O [Moellers 2017]; cellulose + ascorbic acid + O2 -> ? + dehydroascorbate + H2O [Gusakov 2017]
Metals and ions in Thermothielavioides terrestris: Cu2+ (EDTA-inhibited enzyme can be reactivated by 20 mM Cu2+ within 1 h) [Gusakov 2017]
Activators (+) in Thermothielavioides terrestris: Chlorophyllin (activity of LPMO enzymes is increased in presence of a light-driven system where photopigments such as chlorophyllin combined with a reductant donate high redox potential electrons to the LPMO. The addition of superoxide dismutase or catalase to remove reactive oxygen species does not attenuate the capacity of the light-driven LPMO system to oxidize PASC, as measured by formation of oxidized oligosaccharides) [Moellers 2017]
Inhibitors (-) in Thermothielavioides terrestris: EDTA (2 mM, complete loss of activity) [Gusakov 2017]
kcat in Thermothielavioides terrestris: 0.015 s-1 for cellulose (pH 5.0, 37°C) [Gusakov 2017]
Source tissue in Thermothielavioides terrestris: commercial preparation [Moellers 2017]
Crystal structure in Thermothielavioides terrestris: comparative analysis of sequences, solved structures, and homology models from AA9 and AA10 LPMO families.The two LPMO families are highly conserved, structurally they have minimal sequence similarity outside the active site residues [Book 2014]
Application in Thermothielavioides terrestris: analysis (feeding the dissolved reagents into the reaction system during measurements with obtaining a simultaneous response in the oxygen consumption rate allows in situ monitoring the LPMO inhibition and activation by EDTA and Cu2+ ions as well as studying other effects on the enzymatic reaction) [Gusakov 2017]
Names used in Thermothielavioides terrestris: AA9 (CAZY auxilliary activity family 9) [Book 2014]; gh61e [Book 2014, Moellers 2017, Gusakov 2017]; LPMO9E [Moellers 2017]

Protein in Streptomyces coelicolor ATCC BAA-471: V5N5H9 [Selig 2015]; SCO0643 (Q9RJC1), celS2 (Q9RJY2) [Forsberg 2014]; celS2 (Q9RJY2) [Tanghe 2017a, Courtade 2017a, Tanghe 2017b]; SCO0643 (Q9RJC1) [Forsberg 2018]
Substrates and products in Streptomyces coelicolor ATCC BAA-471: avicel + ascorbate + O2 -> C1-oxidized cellooligosaccharides + dehydroascorbate + H2O [Forsberg 2014]; avicel + ascorbate + O2 -> C4-oxidized cellooligosaccharides + C1/C4-oxidized cellooligosaccharides + dehydroascorbate + H2O [Forsberg 2014]; beta-chitin + ascorbate + O2 -> C4-oxidized oligosaccharides + C1/C4-oxidized oligosaccharides + dehydroascorbate + H2O (substrate squid pen beta-chitin, reaction of EC 1.14.99.53; product: in addition, considerable amounts of partially deacetylated oligomers are produced) [Forsberg 2014]; isoform CelS2 produces C1-oxidized cellooligosaccharides only [Forsberg 2014]; phosphoric acid swollen cellulose + ascorbate + O2 -> C1-oxidized cellooligosaccharides + dehydroascorbate + H2O [Forsberg 2014]; phosphoric acid swollen cellulose + ascorbate + O2 -> oxidized cellooligosaccharides + dehydroascorbate + H2O [Forsberg 2014]; chitin + ascorbic acid + O2 -> ? + dehydroascorbate + H2O [Forsberg 2018]; phosphoric acid swollen cellulase + ascorbic acid + O2 -> ? + dehydroascorbate + H2O [Forsberg 2018]; phosphoric acid swollen cellulose + ascorbic acid + O2 -> cellobionic acid + ? + dehydroascorbate + H2O [Tanghe 2017b]

Protein in Achaetomiella virescens: AA9A (A0A223GEC9) [Simmons 2017, Tandrup 2020]
Substrates and products in Achaetomiella virescens: cellohexaosyl-(2-aminobenzamide) + ascorbate + O2 -> cellotriose + oxidized cellotriosyl-(2-aminobenzamide) + dehydroascorbate + H2O [Simmons 2017]; cellooligosaccharide + pyrogallol + O2 -> ? [Simmons 2017]; no substrate: xylan, starch, laminarin, chitin. cleavage of cleavage of hemicelluloses and phosphoric acid swollen cellulose C uses both C1- and C4-oxidizing mechanisms, reaction of EC 1.14.99.54 and EC 1.14.99.56 [Simmons 2017]; phosphoric acid-swollen cellulose + ascorbate + O2 -> cellooligosaccharide + dehydroascorbate + H2O [Simmons 2017]; cellohexaose + acceptor + O2 -> cellotriose + cellobiose + reduced acceptor + H2O [Tandrup 2020]; cellotetraose + acceptor + O2 -> cellotriose + D-glucose + reduced acceptor + H2O [Tandrup 2020]; cellotriose + acceptor + O2 -> cellobiose + D-glucose + reduced acceptor + H2O [Tandrup 2020]
Thermal stability in Achaetomiella virescens: 57.7 °C (thermal unfolding transition value) [Tandrup 2020]
Crystal structure in Achaetomiella virescens: space group to 2.1 A resolution, in complex with cellotetraose, cellopentaose and cellohexaose [Tandrup 2020]
Cloning in Achaetomiella virescens: expression in Aspergillus oryzae [Simmons 2017]
Names used in Achaetomiella virescens: AA9A [Simmons 2017]; AA9_A [Tandrup 2020]

Protein in Thermobifida fusca: Q47PB9, Tfu_1268 (Q47QG3) (Tfu_1268 (Q47QG3): enzyme has both C1-hydroxylating and C4-dehydrogenating activities) [Arfi 2014]; Tfu_1268 (Q47QG3) [Rodrigues 2017]
Substrates and products in Thermobifida fusca: microcrystalline cellulose + AH2 + O2 -> ? (product: enzyme catalyzes release of a mixture of soluble sugars comprising reduced and oxidized cellooligosaccharides. The degree of polymerization of the released oligosaccharides ranges from 3 to 5 for the reduced products and from 2 to 5 for the oxidized products) [Arfi 2014]; avicel PH 101 + ascorbic acid + O2 -> ? + dehydroascorbic acid + H2O [Rodrigues 2017]; phosphoric acid swollen cellulose + ascorbic acid + O2 -> ? + dehydroascorbic acid + H2O [Rodrigues 2017]
pH optimum in Thermobifida fusca: 6 (assay at) [Rodrigues 2017]
Cloning in Thermobifida fusca: expression in Escherichia coli and Pichia pastoris [Rodrigues 2017]
Application in Thermobifida fusca: degradation (design of dockerin-fused lytic polysaccharide monooxygenases. The resulting chimeras exhibit activity levels on microcrystalline cellulose similar to that of the wild-type enzymes. The dockerin moieties of the chimeras are functional and specifically bind to their corresponding cohesin partner. The chimeric lytic polysaccharide monooxygenases are able to self-assemble in designer cellulosomes alongside an endo- and an exo-cellulase also converted to the cellulosomal mode. The resulting complexes show a 1.7fold increase in the release of soluble sugars from cellulose, compared with the free enzymes, and a 2.6fold enhancement compared with free cellulases without lytic polysaccharide monooxygenase enhancement) [Arfi 2014]
Names used in Thermobifida fusca: LPMO10A [Arfi 2014]; LPMO10B [Arfi 2014]; Tfu_1268 [Arfi 2014, Rodrigues 2017]; Tfu_1665 [Arfi 2014]

Protein in Trametes coccinea: AA14A (A0A2I6QAZ5), AA14B (A0A2I6QB00) [Couturier 2018]
Substrates and products in Trametes coccinea: birchwood cellulose + ascorbic acid + O2 -> ? + dehydroascorbate + H2O [Couturier 2018]; enzyme acts on xylans bound to cellulos, and the enzyme is able to produce hydrogen peroxide in the presence of ascorbate, cysteine or gallate as electron donors [Couturier 2018]; enzyme acts on xylans bound to cellulose, and the enzyme is able to produce hydrogen peroxide in the presence of ascorbate, cysteine or gallate as electron donors [Couturier 2018]
Metals and ions in Trametes coccinea: Cu2+ (presence of 1 copper atom per protein molecule) [Couturier 2018]
Crystal structure in Trametes coccinea: to 3.0 A resolution. The active site of AA14B is constituted by His1, His99 and Tyr176, forming the canonical histidine brace that is exposed at the surface [Couturier 2018]
Cloning in Trametes coccinea: expression in Pichia pastoris [Couturier 2018]
Application in Trametes coccinea: degradation (in presence of a Trichoderma reesei CL847 cocktail composed of mainly cellulases and xylanases, a boost of glucose release from poplar and pine is observed upon addition of AA14B enzyme to the cocktail) [Couturier 2018]; degradation (in presence of a Trichoderma reesei CL847 cocktail composed of mainly cellulases and xylanases, a boost of glucose release from poplar and pine is observed upon addition of AA14B enzyme to the cocktail. Addition of AA14A to a GH11 xylanase increases the release of xylooligomers from birchwood cellulosic fibers by 40%) [Couturier 2018]
Names used in Trametes coccinea: AA14A [Couturier 2018]; AA14B [Couturier 2018]

Protein in Thermothelomyces heterothallicus: LPMO9D (A0A218MJF1) [Frommhagen 2018]
Substrates and products in Thermothelomyces heterothallicus: regenerated amorphous cellulose + 3-methylcatechol + O2 -> ? + 3-methyl-o-benzoquinone + H2O [Frommhagen 2018]; regenerated amorphous cellulose + ascorbic acid + O2 -> ? + dehydroascorbic acid + H2O [Frommhagen 2018]
pH optimum in Thermothelomyces heterothallicus: 5 (assay at) [Frommhagen 2018]
pH range in Thermothelomyces heterothallicus: 3-5 (hardly any catalytic performance at a low pH) [Frommhagen 2018]
Temperature optimum in Thermothelomyces heterothallicus: 37 °C (assay at) [Frommhagen 2018]; 40 °C (optimum in presence of 3-methylcatechol) [Frommhagen 2018]; 50 °C (optimum in presence of ascorbic acid) [Frommhagen 2018]
Application in Thermothelomyces heterothallicus: analysis (development of a beta-glucosidase-assisted method to quantify the release of C1-oxidized glucooligosaccharides from cellulose) [Frommhagen 2018]
Names used in Thermothelomyces heterothallicus: LPMO9D [Frommhagen 2018]

Protein in Streptomyces ambofaciens: studied in [Valenzuela 2017]
Substrates and products in Streptomyces ambofaciens: avicel + ascorbic acid + O2 -> ? + dehydroascorbate + H2O [Valenzuela 2017]; filter paper + ascorbic acid + O2 -> ? + dehydroascorbate + H2O [Valenzuela 2017]; products are oxidized cellooligosaccharides with DP of 4-8. No substrate: beta-chitin [Valenzuela 2017]
Subunits in Streptomyces ambofaciens: x * 34689, calculated, x * 35000, SDS-PAGE [Valenzuela 2017]
pI in Streptomyces ambofaciens: 5 (calculated) [Valenzuela 2017]
Cloning in Streptomyces ambofaciens: expression in Escherichia coli [Valenzuela 2017]
Purification in Streptomyces ambofaciens: simple purification method by affinity adsorption to obtain functional lytic polysaccharide monooxygenases. Purification follows a binding-elution protocol with low-grade polysaccharides including Avicel [Valenzuela 2017]
Names used in Streptomyces ambofaciens: LPMO10C [Valenzuela 2017]

Protein in Neurospora crassa DSM 1257: gh61-3 (Q7SHI8) [Borisova 2015]; gh61-4 (Q1K8B6) [ODell 2017]; gh61-4 (Q1K8B6), NCU07898 (Q7SA19) [Book 2014, Li 2012]; gh61-6 (Q1K4Q1) [Eibinger 2014]
Substrates and products in Neurospora crassa DSM 1257: xyloglucan + ascorbate + O2 -> ? [Borisova 2015]; [(1->4)-beta-D-xylosyl]6-(1->4)-beta-D-glucose + ascorbate + O2 -> ? [Borisova 2015]; avicel + ascorbate + O2 -> ? + dehydroascorbate + H2O [Eibinger 2014]; cellulose + ascorbate + O2 -> C1-oxidized cellooligosaccharides + dehydroascorbate + H2O [Eibinger 2014]

Protein in Fusarium graminearum: LPMO9A (I1REU9) [Nekiunaite 2016]
Substrates and products in Fusarium graminearum: enzyme catalyzes mixed C1/C4 oxidative cleavage of cellulose, reactions of EC 1.14.99.54 and EC1.14.99.56, and xyloglucan, reaction of lytic xyloglucan monooxygenase, but is inactive toward other (1,4)-linked beta-glucans or chitin and cellooligosaccharides with a degree of polymerization DP 3-6. It shows broad specificity on xyloglucan, cleaving any glycosidic bond in the beta-glucan main chain, regardless of xylosyl substitutions. When incubated with a mixture of xyloglucan and cellulose, LPMO9A efficiently attacks the xyloglucan, whereas cellulose conversion is inhibited. no substrates: xyloglucan-heptamer, birchwood xylan, wheat arabinoxylan, konjac glucomannan, ivory nut mannan, beta-glucan from barley, lichenan from Icelandic moss, starch, and spruce galactoglucomannan [Nekiunaite 2016]; phosphoric acid swollen cellulose + ascorbic acid + O2 -> ? + dehydroascorbic acid + H2O [Nekiunaite 2016]; reduced xyloglucan oligosaccharide + ascorbic acid + O2 -> xyloglucan oligosaccharides + dehydroascorbic acid + H2O (pure xyloglucan oligosaccharide with DP14) [Nekiunaite 2016]; tamarind xyloglucan + ascorbic acid + O2 -> ? + dehydroascorbic acid + H2O [Nekiunaite 2016]
Cofactors in Fusarium graminearum: in the absence of electron donor, such as ascorbic acid, no reaction is detected [Nekiunaite 2016]
Names used in Fusarium graminearum: FG02202.1 [Nekiunaite 2016]; LPMO9A [Nekiunaite 2016]

Protein in Heterobasidion irregulare: studied in [Liu 2017]
Substrates and products in Heterobasidion irregulare: no substrate: carboxymethylcellulose or short cellooligosaccharides [Liu 2017]; phosphoric acid swollen cellulose + ascorbic acid + O2 -> ? + dehydroascorbate + H2O [Liu 2017]
Post-translational modification in Heterobasidion irregulare: glycoprotein (lack of potential N-glycosylation sites, presence of 37 predicted O-linked glycosylation sites. Molecular mass of recombinant protein is 75 kDa by SDS-PAGE, as compared with 32500 predicted) [Liu 2017]
Subunits in Heterobasidion irregulare: x * 75000, SDS-PAGE of recombinant protein [Liu 2017]
Cloning in Heterobasidion irregulare: expression in Pichia pastoris [Liu 2017]
Names used in Heterobasidion irregulare: GH61H [Liu 2017]; Lpmo9H [Liu 2017]

Protein in Phanerodontia chrysosporium: LPMO9D (H1AE14) [Wu 2013]
Substrates and products in Phanerodontia chrysosporium: phosphoric acid swollen cellulose + ascorbate + O2 -> C1-oxidized cellooligosaccharides + dehydroascorbate + H2O [Wu 2013]; steam-exploded spruce + ascorbate + O2 -> C1-oxidized cellooligosaccharides + dehydroascorbate + H2O [Wu 2013]
Metals and ions in Phanerodontia chrysosporium: Cu2+ (type II copper center, which exhibits a hexacoordination) [Wu 2013]
Crystal structure in Phanerodontia chrysosporium: to 1.75 A resolution. Stucture reveals a copper-bound active site common to LPMOs, a collection of aromatic and polar residues near the binding surface that may be responsible for regioselectivity, and substantial differences in loop structures near the binding face. Surface analysis reveals energy wells whose spacing seems adapted to the spacing of cellobiose units along a cellulose chain [Wu 2013]
Cloning in Phanerodontia chrysosporium: expression in Pichia pastoris [Wu 2013]
Names used in Phanerodontia chrysosporium: GH61D [Wu 2013]

References:
[Bey 2013] Bey, M.; Zhou, S.; Poidevin, L.; Henrissat, B.; Coutinho, P.M.; Berrin, J.G.; Sigoillot, J.C. Cello-oligosaccharide oxidation reveals differences between two lytic polysaccharide monooxygenases (family GH61) from Podospora anserina (2013), Appl. Environ. Microbiol., 79, 488-496.
[Patel 2016] Patel, I.; Kracher, D.; Ma, S.; Garajova, S.; Haon, M.; Faulds, C.B.; Berrin, J.G.; Ludwig, R.; Record, E. Salt-responsive lytic polysaccharide monooxygenases from the mangrove fungus Pestalotiopsis sp. NCi6 (2016), Biotechnol. Biofuels, 9, 108.
[Borisova 2015] Borisova, A.S.; Isaksen, T.; Dimarogona, M.; Kognole; A.A.; Mathiesen, G.; Varnai, A.; Rohr, A.K.; Payne, C.M.; Sorlie, M.; Sandgren, M.; Eijsink, V.G. Structural and functional characterization of a lytic polysaccharide monooxygenase with broad substrate specificity (2015), J. Biol. Chem., 290, 22955-22969.
[Arfi 2014] Arfi, Y.; Shamshoum, M.; Rogachev, I.; Peleg, Y.; Bayer, E.A. Integration of bacterial lytic polysaccharide monooxygenases into designer cellulosomes promotes enhanced cellulose degradation (2014), Proc. Natl. Acad. Sci. USA, 111, 9109-9114.
[ODell 2017] ODell, W.B.; Agarwal, P.K.; Meilleur, F. Oxygen activation at the active site of a fungal lytic polysaccharide monooxygenase (2017), Angew. Chem. Int. Ed. Engl., 56, 767-770.
[Book 2014] Book, A.; Yennamalli, R.; Takasuka, T.; Currie, C.; Phillips, G.; Fox, B. Evolution of substrate specificity in bacterial AA10 lytic polysaccharide monooxygenases (2014), Biotechnol. Biofuels, 7, 109.
[Frandsen 2017b] Frandsen, K.E.; Poulsen, J.N.; Tandrup, T.; Lo Leggio, L.; Carbohydr. Res. 448, 187-190 (2017) Unliganded and substrate bound structures of the cellooligosaccharide active lytic polysaccharide monooxygenase LsAA9A at low pH
[Selig 2015] Selig, M.; Vuong, T.; Gudmundsson, M.; Forsberg, Z.; Westereng, B.; Felby, C.; Master, E. Modified cellobiohydrolase-cellulose interactions following treatment with lytic polysaccharide monooxygenase CelS2 (ScLPMO10C) observed by QCM-D (2015), Cellulose, 22, 2263-2270.
[Wu 2013] Wu, M.; Beckham, G.T.; Larsson, A.M.; Ishida, T.; Kim, S.; Payne, C.M.; Himmel, M.E.; Crowley, M.F.; Horn, S.J.; Westereng, B.; Igarashi, K.; Samejima, M.; Stahlberg, J.; Eijsink, V.G.; Sandgren, M. Crystal structure and computational characterization of the lytic polysaccharide monooxygenase GH61D from the Basidiomycota fungus Phanerochaete chrysosporium (2013), J. Biol. Chem., 288, 12828-12839.
[Eibinger 2014] Eibinger, M.; Ganner, T.; Bubner, P.; Rosker, S.; Kracher, D.; Haltrich, D.; Ludwig, R.; Plank, H.; Nidetzky, B. Cellulose surface degradation by a lytic polysaccharide monooxygenase and its effect on cellulase hydrolytic efficiency (2014), J. Biol. Chem., 289, 35929-35938.
[Kim 2014] Kim, S.; Stahlberg, J.; Sandgren, M.; Paton, R.S.; Beckham, G.T. Quantum mechanical calculations suggest that lytic polysaccharide monooxygenases use a copper-oxyl, oxygen-rebound mechanism (2014), Proc. Natl. Acad. Sci. USA, 111, 149-154.
[Forsberg 2014] Forsberg, Z.; Mackenzie, A.; Sorlie, M.; Rohr, A.; Helland, R.; Arvai, A.; Vaaje-Kolstad, G.; Eijsink, V. Structural and functional characterization of a conserved pair of bacterial cellulose-oxidizing lytic polysaccharide monooxygenases (2014), Proc. Natl. Acad. Sci. USA, 111, 8446-8451.
[Tanghe 2017a] Tanghe, M.; Danneels, B.; Last, M.; Beerens, K.; Stals, I.; Desmet, T. Disulfide bridges as essential elements for the thermostability of lytic polysaccharide monooxygenase LPMO10C from Streptomyces coelicolor (2017), Protein Eng. Des. Sel., 30, 401-408.
[Li 2012] Li, X.; Beeson IV, W.; Phillips, C.; Marletta, M.; Cate, J. Structural basis for substrate targeting and catalysis by fungal polysaccharide monooxygenases (2012), Structure, 20, 1051-1061.
[Hedegard 2017a] Hedegard, E.; Ryde, U. Multiscale modelling of lytic polysaccharide monooxygenases (2017), ACS Omega, 2, 536-545 .
[Frommhagen 2018] Frommhagen, M.; Westphal, A.; Hilgers, R.; Koetsier, M.; Hinz, S.; Visser, J.; Gruppen, H.; van Berkel, W.; Kabel, M. Quantification of the catalytic performance of C1-cellulose-specific lytic polysaccharide monooxygenases (2018), Appl. Microbiol. Biotechnol., 102, 1281-1295 .
[Courtade 2017a] Courtade, G.; Forsberg, Z.; Vaaje-Kolstad, G.; Eijsink, V.; Aachmann, F. Chemical shift assignments for the apo-form of the catalytic domain, the linker region, and the carbohydrate-binding domain of the cellulose-active lytic polysaccharide monooxygenase ScLPMO10C (2017), Biomol. NMR Assign., 11, 257-264 .
[Rodrigues 2017] Rodrigues, K.; Macedo, J.; Teixeira, T.; Barros, J.; Araujo, A.; Santos, F.; Quirino, B.; Brasil, B.; Salum, T.; Abdelnur, P.; Favaro, L. Recombinant expression of Thermobifida fusca E7 LPMO in Pichia pastoris and Escherichia coli and their functional characterization (2017), Carbohydr. Res., 448, 175-181 .
[Moellers 2017] Moellers, K.; Mikkelsen, H.; Simonsen, T.; Cannella, D.; Johansen, K.; Bjerrum, M.; Felby, C. On the formation and role of reactive oxygen species in light-driven LPMO oxidation of phosphoric acid swollen cellulose (2017), Carbohydr. Res., 448, 182-186 .
[Valenzuela 2017] Valenzuela, S.; Ferreres, G.; Margalef, G.; Pastor, F. Fast purification method of functional LPMOs from Streptomyces ambofaciens by affinity adsorption (2017), Carbohydr. Res., 448, 205-211 .
[Gusakov 2017] Gusakov, A.; Bulakhov, A.; Demin, I.; Sinitsyn, A. Monitoring of reactions catalyzed by lytic polysaccharide monooxygenases using highly-sensitive fluorimetric assay of the oxygen consumption rate (2017), Carbohydr. Res., 452, 156-161 .
[Nekiunaite 2016] Nekiunaite, L.; Petrovic, D.M.; Westereng, B.; Vaaje-Kolstad, G.; Hachem, M.A.; Varnai, A.; Eijsink, V.G. FgLPMO9A from Fusarium graminearum cleaves xyloglucan independently of the backbone substitution pattern (2016), FEBS Lett., 590, 3346-3356 .
[Forsberg 2018] Forsberg, Z.; Bissaro, B.; Gullesen, J.; Dalhus, B.; Vaaje-Kolstad, G.; Eijsink, V.G.H. Structural determinants of bacterial lytic polysaccharide monooxygenase functionality (2018), J. Biol. Chem., 293, 1397-1412 .
[Hedegard 2017b] Hedegard, E.; Ryde, U. Targeting the reactive intermediate in polysaccharide monooxygenases (2017), J. Biol. Inorg. Chem., 22, 1029-1037 .
[Couturier 2018] Couturier, M.; Ladeveze, S.; Sulzenbacher, G.; Ciano, L.; Fanuel, M.; Moreau, C.; Villares, A.; Cathala, B.; Chaspoul, F.; Frandsen, K.; Labourel, A.; Herpoel-Gimbert, I.; Grisel, S.; Haon, M.; Lenfant, N.; Rogniaux, H.; Ropartz, D.; Davies, G.; Rosso, Lytic xylan oxidases from wood-decay fungi unlock biomass degradation (2018), Nat. Chem. Biol., 14, 306-310 .
[Simmons 2017] Simmons, T.J.; Frandsen, K.E.H.; Ciano, L.; Tryfona, T.; Lenfant, N.; Poulsen, J.C.; Wilson, L.F.L.; Tandrup, T.; Tovborg, M.; Schnorr, K.; Johansen, K.S.; Henrissat, B.; Walton, P.H.; Lo Leggio, L.; Dupree, P. Structural and electronic determinants of lytic polysaccharide monooxygenase reactivity on polysaccharide substrates (2017), Nat. Commun., 8, 1064 .
[Liu 2017] Liu, B.; Olson, A.; Wu, M.; Broberg, A.; Sandgren, M. Biochemical studies of two lytic polysaccharide monooxygenasesfrom the white-rot fungus Heterobasidion irregulare and their roles in lignocellulose degradation (2017), PLoS ONE, 12, e0189479 .
[Tanghe 2017b] Tanghe, M.; Danneels, B.; Last, M.; Beerens, K.; Stals, I.; Desmet, T. Disulfide bridges as essential elements for the thermostability of lytic polysaccharide monooxygenase LPMO10C from Streptomyces coelicolor (2017), Protein Eng. Des. Sel., 30, 401-408 .
[Hu 2018] Hu, J.; Tian, D.; Renneckar, S.; Saddler, J. Enzyme mediated nanofibrillation of cellulose by the synergistic actions of an endoglucanase, lytic polysaccharide monooxygenase (LPMO) and xylanase (2018), Sci. Rep., 8, 3195 .
[Tandrup 2020] Tandrup, T.; Tryfona, T.; Frandsen, K.; Johansen, K.; Dupree, P.; Lo Leggio, L. Oligosaccharide binding and thermostability of two related AA9 lytic polysaccharide monooxygenases (2020), Biochemistry, 59, 3347-3358.